Schematic representation of the glutamine-glutamate cycle in the brain
Glioma: experimental models and reality. Krissie Lenting, et al. Acta Neuropathol. 2017;133(2):263-282. PMC5250671, Fig. 6

Schematic representation of the glutamine-glutamate cycle in the brain. In the brain, glutamate (Glu) is released by presynaptic neurons to the synaptic cleft. Glutamate activates glutaminergic receptors that undergo a conformational change to allow influx of extracellular calcium. This triggers membrane depolarization in the postsynaptic neuron and induces signal transduction. The excess of glutamate in the synaptic cleft has to be removed to prevent excitotoxicity. Astrocytes take up surplus glutamate through various glutamate importers and convert it to glutamine (Gln) through glutamine synthetase. Glutamine is exported to the capillaries (not shown), or is transferred back to the neurons. Subsequently, neurons can then convert back the glutamine to glutamate, closing the glutamine-glutamate cycle. Glutamate can be imported by IDH mut glioma cells in order to supply cells with αKG as a rescue pathway
